MNXR167376: reaction in the MetaNetX namespace

Reaction: hexadecanoyl-CoA + a 1-acyl-sn-glycero-3-phosphoethanolamine = 1-acyl-2-hexadecanoyl-sn-glycero-3-phosphoethanolamine + CoA
Not balanced or not checked.
Compounds:
- hexadecanoyl-CoA (MNXM1106160; chebi:57379), C37H62N7O17P3S, charge -4, SMILES CCCCCCCCCCCCCCCC(=O)SCCNC(=O)CCNC(=O)[C@H](O)C(C)(C)COP(=O)([O-])OP(=O)([O-])OC[C@H]1O[C@@H](N2C=NC3=C2N=CN=C3N)[C@H](O)[C@@H]1OP(=O)([O-])[O-]
- a 1-acyl-sn-glycero-3-phosphoethanolamine (MNXM1107784; chebi:64381), C6H13NO7P*, charge 0, SMILES [*]C(=O)OC[C@@H](O)COP(=O)([O-])OCC[NH3+]
- 1-acyl-2-hexadecanoyl-sn-glycero-3-phosphoethanolamine (MNXM146791; chebi:75265), C22H43NO8P*, charge 0, SMILES [*]C(=O)OC[C@@H](COP(=O)([O-])OCC[NH3+])OC(=O)CCCCCCCCCCCCCCC
- CoA (MNXM727276; chebi:57287), C21H32N7O16P3S, charge -4, SMILES CC(C)(COP(=O)([O-])OP(=O)([O-])OC[C@H]1O[C@@H](N2C=NC3=C2N=CN=C3N)[C@H](O)[C@@H]1OP(=O)([O-])[O-])[C@@H](O)C(=O)NCCC(=O)NCCS

The same reaction in each source database:
- Rhea 37767: a 1-acyl-sn-glycero-3-phosphoethanolamine + hexadecanoyl-CoA = 1-acyl-2-hexadecanoyl-sn-glycero-3-phosphoethanolamine + CoA
